Biotransformation rule bt0383: 2-Nitrophenol derivative -> Catechol derivative (EAWAG-BBD)

Aerobic Likelihood: Neutral
EAWAG-BBD Reaction(s):
- 4-Hydroxy-3-nitrophenylacetate (Oc1ccc(CC([O-])=O)cc1[N+]([O-])=O) + O2 + NADH + H+ => 3,4-Dihydroxyphenylacetate (Oc1ccc(CC([O-])=O)cc1O) + NO2- + NAD+ + H2O; catalysed by 4-hydroxy-3-nitrophenylacetate monooxygenase (EC 1.14.13.-); reference: Nishino SF, Spain JC. Appl Environ Microbiol (2006) 72(2): 1040-4.
- 2-Nitrophenol (Oc1ccccc1[N+]([O-])=O) + NADH + H+ + O2 => Catechol (Oc1ccccc1O) + NAD+ + H2O + NO2; catalysed by nitrophenol 2-monooxygenase (EC 1.14.13.31); reference: Zeyer J, Kocher HP, Timmis KN. Appl Environ Microbiol (1986) 52(2): 334-9.
Comments:
Based on EC 1.14.13.31 and data from Zeyer et al., 1986.
Enzymes whose known reactions match this rule in silico (enviLink): 4-hydroxy-3-nitrophenylacetate monooxygenase (EC 1.14.13.-); nitrophenol 2-monooxygenase (EC 1.14.13.31).